Pathway: GMP biosynthesis
Organism: Bacillus cereus (strain ZK / E33L)

Class: Purine metabolism

Sub-pathway: GMP from XMP (L-Gln route)
Step 1 of 1: GMP synthase [glutamine-hydrolyzing], gene guaA (BCE33L0243), UniProt Q63GV4, EC 6.3.5.2
  XMP + L-glutamine + ATP + H2O = GMP + L-glutamate + AMP + diphosphate + 2 H(+) [RHEA:11680]
  Evidence for the pathway: by sequence model
